Pathway figure: Scheme of a BMU and the mechanism of bone remodeling
Paper: The Involvement of microRNAs in Bone Remodeling Signaling Pathways and Their Role in the Development of Osteoporosis. Rogelio F. Jiménez-Ortega, et al. Biology (Basel). 2024 Jul;13(7). PMC11273958, F1
Text mining of the figure suggests these Homo sapiens genes: FUT1, SPI1, MSC, SLC25A37, CSF1, DHH, IHH, SHH, ALPP, ATHS, SLPI, CCL27, ATRNL1, PDLIM3, NAT10, ASRGL1, NOTCH1, NOTCH2, NOTCH3, NOTCH4, RUNX2, WNT1, WNT2, WNT2B, WNT3, WNT3A, WNT4, WNT6, WNT7A, WNT7B, WNT8A, WNT8B, WNT9A, WNT9B, WNT10A, WNT10B, WNT11, WNT16, WNT5A, WNT5B, TNFSF11, TNFRSF11A, BTF3P11, TNFRSF11B, MID1, SP7, TGFB1, TGFB2, TGFB3

Caption: Scheme of a BMU and the mechanism of bone remodeling. Initially, the resting bone surface is covered by lining cells and pre-osteoblasts. Mononuclear cells secrete OPG, which suppresses osteoclastogenesis until the activation, resorption, reverse, formation and mineralization stages are activated. During the differentiation of osteoclasts and osteoblasts, different signaling pathways are activated that allow obtaining mature bone cells capable of performing specific functions. Osteoclastogenesis can be activated through the M-CSF signaling pathways, the RANK-RANKL pathway, and the ITAM RANKL pathway, while osteoclastogenesis is activated through the Hedgehog signaling pathway, the Notch pathway, the Wnt pathway, and the TGF-B pathway
